MNXR182079: quinone reductase

Reaction: ubiquinol-9 + NADP(+) = ubiquinone-9 + H(+) + NADPH
Mass and charge balanced.
Compounds:
- ubiquinol-9 (MNXM1094084; chebi:84424), C54H84O4, charge 0, SMILES COC1=C(O)C(C)=C(C/C=C(\C)CC/C=C(\C)CC/C=C(\C)CC/C=C(\C)CC/C=C(\C)CC/C=C(\C)CC/C=C(\C)CC/C=C(\C)CCC=C(C)C)C(O)=C1OC
- NADP(+) (MNXM5; chebi:58349), C21H25N7O17P3, charge -3, SMILES NC(=O)C1=CC=C[N+]([C@@H]2O[C@H](COP(=O)([O-])OP(=O)([O-])OC[C@H]3O[C@@H](N4C=NC5=C4N=CN=C5N)[C@H](OP(=O)([O-])[O-])[C@@H]3O)[C@@H](O)[C@H]2O)=C1
- ubiquinone-9 (MNXM1363635; chebi:18160), C54H82O4, charge 0, SMILES COC1=C(OC)C(=O)C(C/C=C(\C)CC/C=C(\C)CC/C=C(\C)CC/C=C(\C)CC/C=C(\C)CC/C=C(\C)CC/C=C(\C)CC/C=C(\C)CCC=C(C)C)=C(C)C1=O
- H(+) (MNXM1; mnx:PROTON), H, charge 1, SMILES [H+]
- NADPH (MNXM738702; chebi:57783), C21H26N7O17P3, charge -4, SMILES NC(=O)C1=CN([C@@H]2O[C@H](COP(=O)([O-])OP(=O)([O-])OC[C@H]3O[C@@H](N4C=NC5=C4N=CN=C5N)[C@H](OP(=O)([O-])[O-])[C@@H]3O)[C@@H](O)[C@H]2O)C=CC1
EC numbers: 1.6.5.2 (NAD(P)H dehydrogenase (quinone))

The same reaction in each source database:
- ModelSEED rxn36840 (quinone reductase; DT-diaphorase; NAD(P)H dehydrogenase; NAD(P)H dehydrogenase (quinone); NAD(P)H menadione reductase; NAD(P)H-quinone dehydrogenase; NAD(P)H-quinone oxidoreductase; NAD(P)H2 dehydrogenase (quinone); NAD(P)H: (quinone-acceptor)oxidoreductase; NAD(P)H: menadione oxidoreductase; NAD(P)H:(quinone-acceptor) oxidoreductase; NAD(P)H:quinone oxidoreductase; NADH-menadione reductase; NQO1; NQOR-RXN.c.metaexp.CPD-9957_NADP_NADPH_UBIQUINONE-9; QR1; dehydrogenase, reduced nicotinamide adenine dinucleotide (phosphate, quinone); diaphorase; flavoprotein NAD(P)H-quinone reductase; menadione oxidoreductase; menadione reductase; naphthoquinone reductase; p-benzoquinone reductase; phylloquinone reductase; reduced NAD(P)H dehydrogenase; reduced nicotinamide-adenine dinucleotide (phosphate) dehydrogenase; viologen accepting pyridine nucleotide oxidoreductase; vitamin K reductase; vitamin-K reductase): NADPH + H+ + Ubiquinone-9 = NADP + ubiquinol(9)
- ModelSEED rxn36920 (quinone reductase; DT-diaphorase; NAD(P)H dehydrogenase; NAD(P)H dehydrogenase (quinone); NAD(P)H menadione reductase; NAD(P)H-quinone dehydrogenase; NAD(P)H-quinone oxidoreductase; NAD(P)H2 dehydrogenase (quinone); NAD(P)H: (quinone-acceptor)oxidoreductase; NAD(P)H: menadione oxidoreductase; NAD(P)H:(quinone-acceptor) oxidoreductase; NAD(P)H:quinone oxidoreductase; NADH-menadione reductase; NQO1; NQOR-RXN.d.metaexp.CPD-9957_NADP_NADPH_UBIQUINONE-9; QR1; dehydrogenase, reduced nicotinamide adenine dinucleotide (phosphate, quinone); diaphorase; flavoprotein NAD(P)H-quinone reductase; menadione oxidoreductase; menadione reductase; naphthoquinone reductase; p-benzoquinone reductase; phylloquinone reductase; reduced NAD(P)H dehydrogenase; reduced nicotinamide-adenine dinucleotide (phosphate) dehydrogenase; viologen accepting pyridine nucleotide oxidoreductase; vitamin K reductase; vitamin-K reductase): NADPH + H+ + Ubiquinone-9 = NADP + ubiquinol(9)
